Complex: Rsp5p/Bul1 ubiquitin ligase complex
Organism: Saccharomyces cerevisiae S288C
Source: CYC2008 curated catalogue

Subunits:
1. BUL1
2. RSP5

Method: Two-hybrid,Affinity Capture-Western
References: PMID 8668140